Organism: Escherichia coli O17:K52:H18 (strain UMN026 / ExPEC)

Sub-pathway: D-xylulose 5-phosphate from L-ascorbate
Step 1 of 4: Probable L-ascorbate-6-phosphate lactonase UlaG, gene ulaG (ECUMN_4725), UniProt B7NGC6, EC 3.1.1.-
  L-ascorbate 6-phosphate + H2O = 3-dehydro-L-gulonate 6-phosphate [RHEA:28803]
  Cofactors: a divalent metal cation
  Location: Cytoplasm
  Function: Probably catalyzes the hydrolysis of L-ascorbate-6-P into 3-keto-L-gulonate-6-P. Is essential for L-ascorbate utilization under anaerobic conditions.
  Evidence for the pathway: by sequence model
Step 2 of 4: 3-keto-L-gulonate-6-phosphate decarboxylase UlaD, gene ulaD (ECUMN_4729), UniProt B7NGD0, EC 4.1.1.85
  3-dehydro-L-gulonate 6-phosphate + H(+) = L-xylulose 5-phosphate + CO2 [RHEA:14353]
  Cofactors: Mg(2+)
  Function: Catalyzes the decarboxylation of 3-keto-L-gulonate-6-P into L-xylulose-5-P. Is involved in the anaerobic L-ascorbate utilization.
  Evidence for the pathway: by sequence model
Step 3 of 4: L-ribulose-5-phosphate 3-epimerase UlaE, gene ulaE (ECUMN_4730), UniProt B7NGD1, EC 5.1.3.22
  L-ribulose 5-phosphate = L-xylulose 5-phosphate [RHEA:18497]
  Evidence for the pathway: by sequence model
Step 4 of 4: L-ribulose-5-phosphate 4-epimerase UlaF, gene ulaF (ECUMN_4731), UniProt B7NGD2, EC 5.1.3.4
  L-ribulose 5-phosphate = D-xylulose 5-phosphate [RHEA:22368]
  Cofactors: Zn(2+)
  Function: Catalyzes the isomerization of L-ribulose 5-phosphate to D-xylulose 5-phosphate. Is involved in the anaerobic L-ascorbate utilization.
  Evidence for the pathway: by sequence model

Pathway: L-ascorbate degradation (cofactor degradation) in Escherichia coli O17:K52:H18 (strain UMN026 / ExPEC).
